Glycan: (Gal)3 (GlcNAc)4 (LFuc)1 (Man)3 (Neu5Gc)1 (Asn)1
KEGG glycan G10850

## Properties
* Mass: 2239 (Asn)
* Composition: (Gal)3 (GlcNAc)4 (LFuc)1 (Man)3 (Neu5Gc)1 (Asn)1

## Cross-references
* CCSD
* GlyTouCan: G11509RN
* JCGGDB: JCGG-STR011508
